Curated chemical-gene interactions, Comparative Toxicogenomics Database
Organism: Oryzias latipes

The compound results in increased expression of mRNA:
- NR3C2 (PMID 25056680)

Compound: Cortisone (MeSH D003348)
